Furan
KEGG compound C14275

[Properties]
* Formula: C4H4O
* Exact mass: 68.0262
* Mol weight: 68.07

[Cross-references]
* CAS: 110-00-9
* PubChem: 17395275
* ChEBI: 35559
* J-GLOBAL: J2.443K
